Reactions and enzymes of one metabolic pathway
1. arabidiol = (3S)-2,3-epoxy-2,3-dihydrosqualene + H2O
   enzyme: arabidiol synthase (EC 4.2.1.124) [Arabidopsis thaliana PEN1]
   note: natural substrates
   ids: MetaCyc RXN-9684; BRENDA BR49623
2. arabidiol + dioxygen + reduced [NADPH-hemoprotein reductase] = 14-apo-arabidiol + oxidized [NADPH-hemoprotein reductase] + H2O + (3E)-4,8-dimethylnona-1,3,7-triene
   enzyme:  (EC 1.14.19)
   note: This reaction is catalyzed by the cytochrome P-450 CYP705A1 |CITS: [25724638]|.; natural substrates, generic, protein
   ids: MetaCyc RXN-19692
Gene names in square brackets are Swiss-Prot proteins with that EC number.

Pathway: (3E)-4,8-dimethylnona-1,3,7-triene biosynthesis II (MetaCyc pathway; reactions matched in BKMS-react)